Automatic matches of the figure's words to Homo sapiens gene names (unchecked): ADIPOQ, TNF, FASN, SHBG, PPARG, ACSL4, PPARGC1A, SERPINF1, PPARA, LECT2

Caption: Ingenuity pathway analysis (IPA) of SERPINF1, SHBG and LECT2. (A) IPA investigated the molecular pathways of SERPINF1 involved in NAFLD and NASH. All identified pathways of SERPINF1 were screened individually. Representative canonical pathways of SERPINF1 are associated with other related genes and molecules of NAFLD and NASH. Functional relationships of these genes, molecules and SERPINF1 are depicted using straight lines with arrows. SERPINF1 is functionally related to 1. FXR/RXR signaling; 2. NF-κB signaling; 3. Type 2 Diabetes Mellitus signaling; 4. Hepatic fibrosis signaling; 5. Adipogenesis signaling; 6. LXR/RXR signaling; 7. PPARα/RXRα signaling and 8. AMPK signaling (Right). (B) IPA investigated the molecular pathways of SHBG involved in NAFLD and NASH. All identified pathways of SHBG were screened individually (left). Representative canonical pathways of SHBG are associated with other related genes and molecules of NAFLD and NASH. Functional relationships of these genes and SHBG are depicted using straight lines with arrows. SHBG is functionally related to 1. FXR/RXR signaling; 2. Type 2 Diabetes Mellitus signaling; 3. Hepatic fibrosis signaling; 4. Adipogenesis signaling; 5. LXR/RXR signaling; 6. PPARα/RXRα signaling and 7. AMPK signaling (Right). (C) IPA investigated the molecular pathways of LECT involved in NAFLD and NASH. All identified pathways of LECT were screened individually (left). Representative canonical pathways of LECT are associated with other related genes and molecules of NAFLD and NASH. Functional relationships of these genes and LECT are depicted using straight lines with arrows. LECT is functionally related to 1. FXR/RXR signaling; 2. Hepatic fibrosis signaling; 3. Type 2 Diabetes Mellitus signaling; 4. Hepatic stellate cell signaling; 5. NF-κB signaling; 6. LXR/RXR signaling; 6. PPARα/RXRα signaling and 7. PXR/RXR signaling (Right). Solid lines show direct regulation while dotted lines depict indirect interactions.
Paper: Regulatory network and interplay of hepatokines, stellakines, myokines and adipokines in nonalcoholic fatty liver diseases and nonalcoholic steatohepatitis. Bing Yang, et al. Front Endocrinol (Lausanne). 2022;13:1007944. PMC9578007, F4
Pathway figure: Regulatory network and interplay of hepatokines, stellakines, myokines and adipokines in nonalcoholic fatty liver diseases and nonalcoholic steatohepatitis
